SRGAP3 (Homo sapiens): relations recorded in Comparative Toxicogenomics Database
This database curates links between chemicals and genes. Its gene-to-gene pairs are inferred by rule, often only because both genes are linked to the same chemical, so the cited papers may not show a direct effect.

SRGAP3 has its expression controlled by NOG [PMID 27188386]; TGFB1 [PMID 30165855].
SRGAP3 has its state changed by AQP7 [PMID 11972053, 32406909]; AQP9 [PMID 11972053, 19341753, 32406909]; AS3MT [PMID 28537708, 32406909]; CTSL [PMID 23968587, 32406909]; GSTO1 [PMID 16930657, 32406909]; PNP [PMID 12928150, 19248796, 32406909]; SLCO1B1 [PMID 16479312, 32406909].
SRGAP3 is affected by 17beta-estradiol [PMID 25321415, 30165855]; 2-deoxy-D-glucose [PMID 33770205]; 4,4'-sulfonyldiphenol [PMID 27685785]; Aflatoxin B2 alpha [PMID 30157460]; Arsenic [PMID 32525701]; CGP 52608 [PMID 28238834]; FR900359 [PMID 37730182]; HC toxin [PMID 33770205]; Resveratrol [PMID 23137833]; S-(1,2-dichlorovinyl)-L-cysteine [PMID 35811015]; Silver [PMID 26551752]; aflatoxin B1 [PMID 27153756, 30157460]; antimycin A [PMID 33770205]; arsenite(3-) [PMID 32406909]; benzo[a]pyrene [PMID 27901495, 30157460]; benzo[e]pyrene [PMID 30157460]; bis(2-ethylhexyl) phthalate [PMID 31163220]; bisphenol A [PMID 27685785, 30816183, 31601247, 31715268]; camptothecin [PMID 33770205]; cisplatin [PMID 27392435]; cyclosporin A [PMID 27989131]; cytarabine [PMID 21198554, 33770205]; dexamethasone [PMID 23137833]; dorsomorphin [PMID 27188386]; fulvestrant [PMID 31601247].
SRGAP3 is affected by lipopolysaccharide [PMID 35811015]; methapyrilene [PMID 30157460]; methylmercury chloride [PMID 28001369]; nickel atom [PMID 25583101]; perfluorooctanoic acid [PMID 36326898]; phenylmercury acetate [PMID 26272509, 27188386]; prothioconazole [PMID 35048155]; quercetin [PMID 21632981]; silicon dioxide [PMID 25895662]; sodium arsenite [PMID 29301061]; sulforaphane [PMID 31838189]; trichostatin A [PMID 28542535]; valproic acid [PMID 23179753, 25979313, 28001369, 29154799, 29427782]; zoledronic acid [PMID 24714768].
SRGAP3 is in a complex with G3BP1; RORA.